EC 2.7.1.137: phosphatidylinositol 3-kinase (BRENDA) (part 10 of 10)
Reaction: ATP + 1-phosphatidyl-1D-myo-inositol = ADP + 1-phosphatidyl-1D-myo-inositol 3-phosphate

Protein in Chlamydomonas sp.: studied in [Molendijk 1998]
Substrates and products in Chlamydomonas sp.: ATP + 1-phosphatidylinositol -> ADP + phosphatidylinositol 3-phosphate [Molendijk 1998]

Protein in Hortaea werneckii: Q8NJ23 [Petrovic 2002]
Substrates and products in Hortaea werneckii: ATP + 1-phosphatidylinositol -> ADP + phosphatidylinositol 3-phosphate [Petrovic 2002]

Protein in Rattus norvegicus Sprague-Dawley: Sprague-Dawley [Good 2008]
Natural substrates and products in Rattus norvegicus Sprague-Dawley: nerve growth factor inhibits Na+/H+ exchange and formula absorption through parallel phosphatidylinositol 3-kinase-mTOR and ERK pathways in thick ascending limb [Good 2008]

Protein in Rattus norvegicus Wistar: Wistar [Li 2008]
Natural substrates and products in Rattus norvegicus Wistar: HMG-CoA reductase inhibitor regulates endothelial progenitor function through the phosphatidylinositol 3-kinase/AKT signal transduction pathway [Li 2008]

Protein in Trypanosoma cruzi CL Brener: A9QWR8 (CL Brener strain) [Schoijet 2008]
Natural substrates and products in Trypanosoma cruzi CL Brener: ATP + 1-phosphatidyl-1D-myo-inositol -> ADP + 1-phosphatidyl-1D-myo-inositol 3-phosphate (TcVps34 specifically phosphorylates phosphatidylinositol to produce phosphatidylinositol 3-phosphate) [Schoijet 2008]

References:
[Molendijk 1998] Molendijk, A.J.; Irvine, R.E. Inositide signaling in Chlamydomonas: characterization of a phosphatidylinositol 3-kinase gene (1998), Plant Mol. Biol., 37, 53-66.
[Petrovic 2002] Petrovic, U.; Gunde-Cimerman, N.; Plemenitas, A. Cellular responses to environmental salinity in the halophilic black yeast Hortaea werneckii (2002), Mol. Microbiol., 45, 665-672.
[Good 2008] Good, D.W.; George, T.; Watts, B.A. Nerve growth factor inhibits Na+/H+ exchange and formula absorption through parallel phosphatidylinositol 3-kinase-mTOR and ERK pathways in thick ascending limb (2008), J. Biol. Chem., 283, 26602-26611.
[Li 2008] Li, X.; Xu, B. HMG-CoA reductase inhibitor regulates endothelial progenitor function through the phosphatidylinositol 3-kinase/AKT signal transduction pathway (2008), Appl. Biochem. Biotechnol., 157, 545-553.
[Schoijet 2008] Schoijet, A.C.; Miranda, K.; Girard-Dias, W.; de Souza, W.; Flawia, M.M.; Torres, H.N.; Docampo, R.; Alonso, G.D. A Trypanosoma cruzi phosphatidylinositol 3-kinase (TcVps34) is involved in osmoregulation and receptor-mediated endocytosis (2008), J. Biol. Chem., 283, 31541-31550.